Ndufb10 (MGI:MGI:1915592)
Organism: Mus musculus
Type: Gene Ontology causal activity model

Other statements:
- Ndufb10 (located in mitochondrial inner membrane) [PMID 12865426]
- Ndufb10 (located in mitochondrion (part of brain)) [PMID 14651853]
- Ndufb10 (located in mitochondrion (part of heart)) [PMID 14651853]
- Ndufb10 (located in mitochondrion (part of liver)) [PMID 14651853]
- Ndufb10 (located in mitochondrion (part of metanephros)) [PMID 14651853]
- Ndufb10 (located in mitochondrion) [PMID 18614015]